Causal activity model. Organism: Danio rerio.

1. activity of krit1 [mutant phenotype: PMID 30030370]
   is causally upstream of or within heart morphogenesis [mutant phenotype: PMID 30030370]

2. activity of rock2a [mutant phenotype: PMID 30030370]
   is causally upstream of or within heart morphogenesis [mutant phenotype: PMID 30030370]

3. activity of rock2b [mutant phenotype: PMID 30030370]
   is causally upstream of or within heart morphogenesis [mutant phenotype: PMID 30030370]
Other statements:
- heart morphogenesis
- krit1
- molecular_function

Gene products: krit1, rock2a, rock2b

Model: ZDB-PUB-180722-18 heart morphology